KLF9
Type: protein
Organism: Homo sapiens
Identifier: Q13886
Protein name: Krueppel-like factor 9

Curated causal relations that act on it:
- NR3C1 (Glucocorticoid receptor) increases the expression of KLF9 by transcriptional regulation.
  Evidence (PMID 27777311; Mus musculus, preadipocyte cell line): We show that in addition, DEX-bound GR directly promotes the expression of adipogenic TFs, including C/EBPβ, Klf5, Klf9, and C/EBPα